MNXR105797: Y+LAT2 Utilized transport

Reaction: Na(+) (MNXM27) [side 1] + L-homoserine (MNXM353) [side 1] + L-serine (MNXM737787) [side 2] = Na(+) (MNXM27) [side 2] + L-homoserine (MNXM353) [side 2] + L-serine (MNXM737787) [side 1]
Mass and charge balanced. Transport between compartments.
Compounds:
- Na(+) (MNXM27; chebi:29101), Na, charge 1, SMILES [Na+]
- L-homoserine (MNXM353; chebi:57476), C4H9NO3, charge 0, SMILES [NH3+][C@@H](CCO)C(=O)[O-]
- L-serine (MNXM737787; chebi:33384), C3H7NO3, charge 0, SMILES [NH3+][C@@H](CO)C(=O)[O-]

The same reaction in each source database:
- BiGG r1885 (Y+LAT2 Utilized transport): L-Homoserine [cytosol] + Sodium [cytosol] + L-Serine [extracellular] = L-Serine [cytosol] + L-Homoserine [extracellular] + Sodium [extracellular]
- VMH r1885: Sodium [extracellular] + L-serine [cytosol] + L-homoserine [extracellular] => Sodium [cytosol] + L-serine [extracellular] + L-homoserine [cytosol]
